L-histidine biosynthesis in Thioalkalivibrio sulfidiphilus (strain HL-EbGR7)

Class: Amino-acid biosynthesis

Sub-pathway: L-histidine from 5-phospho-alpha-D-ribose 1-diphosphate
Step 1 of 9: ATP phosphoribosyltransferase regulatory subunit, gene hisZ (Tgr7_0902), UniProt B8GND2
  Location: Cytoplasm
  Function: Required for the first step of histidine biosynthesis. May allow the feedback regulation of ATP phosphoribosyltransferase activity by histidine.
  Evidence for the pathway: by sequence model
Step 3 of 9: Phosphoribosyl-AMP cyclohydrolase, gene hisI (Tgr7_0217), UniProt B8GU33, EC 3.5.4.19
  1-(5-phospho-beta-D-ribosyl)-5'-AMP + H2O = 1-(5-phospho-beta-D-ribosyl)-5-[(5-phospho-beta-D-ribosylamino)methylideneamino]imidazole-4-carboxamide [RHEA:20049]
  Cofactors: Mg(2+), Zn(2+)
  Location: Cytoplasm
  Function: Catalyzes the hydrolysis of the adenine ring of phosphoribosyl-AMP.
  Evidence for the pathway: by sequence model
Step 4 of 9: 1-(5-phosphoribosyl)-5-[(5-phosphoribosylamino)methylideneamino] imidazole-4-carboxamide isomerase, gene hisA (Tgr7_0215), UniProt B8GU31, EC 5.3.1.16
  1-(5-phospho-beta-D-ribosyl)-5-[(5-phospho-beta-D-ribosylamino)methylideneamino]imidazole-4-carboxamide = 5-[(5-phospho-1-deoxy-D-ribulos-1-ylimino)methylamino]-1-(5-phospho-beta-D-ribosyl)imidazole-4-carboxamide [RHEA:15469]
  Location: Cytoplasm
  Evidence for the pathway: by sequence model
Step 5 of 9: Imidazole glycerol phosphate synthase subunit HisF, gene hisF (Tgr7_0216), UniProt B8GU32, EC 4.3.2.10
  5-[(5-phospho-1-deoxy-D-ribulos-1-ylimino)methylamino]-1-(5-phospho-beta-D-ribosyl)imidazole-4-carboxamide + L-glutamine = D-erythro-1-(imidazol-4-yl)glycerol 3-phosphate + 5-amino-1-(5-phospho-beta-D-ribosyl)imidazole-4-carboxamide + L-glutamate + H(+) [RHEA:24793]
  Location: Cytoplasm
  Function: IGPS catalyzes the conversion of PRFAR and glutamine to IGP, AICAR and glutamate. The HisF subunit catalyzes the cyclization activity that produces IGP and AICAR from PRFAR using the ammonia provided by the HisH subunit.
  Evidence for the pathway: by sequence model
Step 6 of 9: Imidazoleglycerol-phosphate dehydratase, gene hisB (Tgr7_0213), UniProt B8GU29, EC 4.2.1.19
  D-erythro-1-(imidazol-4-yl)glycerol 3-phosphate = 3-(imidazol-4-yl)-2-oxopropyl phosphate + H2O [RHEA:11040]
  Location: Cytoplasm
  Evidence for the pathway: by sequence model
